MNXR162834: Triacylglycerol acylhydrolase (16:1(9Z)/20:5(5Z,8Z,11Z,14Z,17Z)/16:0)

Reaction: hexadecanoate (MNXM108) + 1,2-Diacyl-sn-glycerol(16:1(9Z)/20:5(5Z,8Z,11Z,14Z,17Z)) (MNXM1091529) = Triacylglycerol (16:1(9Z)/20:5(5Z,8Z,11Z,14Z,17Z)/16:0) (MNXM1094202) + H2O (WATER)
Not balanced or not checked.
Compounds:
- hexadecanoate (MNXM108; chebi:7896), C16H31O2, charge -1, SMILES CCCCCCCCCCCCCCCC(=O)[O-]
- 1,2-Diacyl-sn-glycerol(16:1(9Z)/20:5(5Z,8Z,11Z,14Z,17Z)) (MNXM1091529; biggM:12dgr1619Z205n3)
- Triacylglycerol (16:1(9Z)/20:5(5Z,8Z,11Z,14Z,17Z)/16:0) (MNXM1094202; biggM:tag1619Z205n3160)
- H2O (WATER; mnx:WATER), H2O, charge 0, SMILES [H]O[H]

The same reaction in each source database:
- BiGG TAGAH_HDE_EPA_PALM_c (Triacylglycerol acylhydrolase (16:1(9Z)/20:5(5Z,8Z,11Z,14Z,17Z)/16:0)): H+ + Hexadecanoate (n-C16:0) + 1,2-Diacyl-sn-glycerol(16:1(9Z)/20:5(5Z,8Z,11Z,14Z,17Z)) = H2O H2O + Triacylglycerol (16:1(9Z)/20:5(5Z,8Z,11Z,14Z,17Z)/16:0)
